Ortholog: semaphorin 4
KEGG ortholog K06521
Symbol: SEMA4, CD100

## Pathways
- Axon guidance (map04360)

## Diseases
- Cone-rod dystrophy and cone dystrophy (H00481)
- Retinitis pigmentosa (H00527)

## Functional classification
- KEGG Orthology (KO) > Brite Hierarchies > Protein families: signaling and cellular processes > CD molecules
- CD molecules > Proteins

## Genes in model organisms
- Homo sapiens (human): SEMA4F, SEMA4D, SEMA4B, SEMA4C, SEMA4G, SEMA4A
- Mus musculus (house mouse): Sema4a, Sema4b, Sema4c, Sema4d, Sema4f, Sema4g
- Rattus norvegicus (rat): Sema4b, Sema4f, Sema4c, Sema4d, Sema4a, Sema4g
- Danio rerio (zebrafish): sema4d, sema4gb, sema4f, sema4bb, sema4c, si:ch211-129c21.1, sema4ga, sema4ba, sema4e

## References
- Hall KT et al. Human CD100, a novel leukocyte semaphorin that promotes B-cell aggregation and differentiation. Proc Natl Acad Sci U S A 93:11780-5 (1996) PMID:8876214
